# LSEI_0368 - Lactobacillaceae

Organism: Lactobacillaceae
Source: RegPrecise 3
Regulator type: Transcription factor
Regulation mode: repressor
Genomes: Lactobacillus casei ATCC 334 (3 genes); Lactobacillus rhamnosus GG (5 genes)
Most common sites: TTGCGGTAACGTTTACGCAA, TTGCGTAAACGTTACCGCAA, TTGTGTAAACGTTTTCGCAT, ATGCGAAAACGTTTACACAA, GTGCGAAAACGTTTACACAA, TTGTGTAAACGTTTTCGCAC

Regulated gene orthologs, most conserved first:
- LSEI_0368 (Predicted sugar utilization transcriptional regulator, LacI family): 2 of 2 genomes (LSEI_0368, LGG_00419)
- tal (Transaldolase (EC 2.2.1.2)): 2 of 2 genomes (LSEI_0367, LGG_00418)
- LSEI_0366 (Predicted PTS, EIICD component (EC 2.7.1.69), similar to mannose PTS): 2 of 2 genomes (LSEI_0366, LGG_00417)
- LGG_00416 (Predicted PTS, EIIA component): 1 of 2 genomes (LGG_00416)
- LGG_00415 (Predicted PTS, EIIB component): 1 of 2 genomes (LGG_00415)

Biological process: Sugar utilization
Regulator family: LacI
